A compound

[Properties]
- Formula: C16H12O6
- Exact mass: 300.0634
- Mol weight: 300.26

[Classification]
- Lipids > PK  Polyketides > PK12 Flavonoids > PK1205 Isoflavonoids
- Phytochemical compounds > Flavonoids > Isoflavonoids > Isoflavones

This compound is Cajanin.
KEGG compound C10203

[Cross-references]
- CAS: 32884-36-9
- PubChem: 12389
- LIPIDMAPS: LMPK12050326
- KNApSAcK: C00002512
- NIKKAJI: J20.651B
